Repurposing of nitroxoline as a potential anticancer agent against human prostate cancer – a crucial role on AMPK/mTOR signaling pathway and the interplay with Chk2 activation
Repurposing of nitroxoline as a potential anticancer agent against human prostate cancer – a crucial role on AMPK/mTOR signaling pathway and the interplay with Chk2 activation. Wei-Ling Chang, et al. Oncotarget. 2015 Nov 24;6(37):39806-39820. PMC4741862, F8

Nitroxoline induces the activation of AMPK, which in turn inhibits mTOR signaling pathway and cyclin D1-Rb-Cdc25A axis, leading to G1 arrest of cell cycle and apoptosis. Nitroxoline also induces AMPK-dependent activation of Chk2 contributing to cell apoptosis. However, the activated autophagy may blunt the apoptosis.
